A KEGG ortholog group

Functional classification:
KEGG Orthology (KO) > Brite Hierarchies > Protein families: metabolism > Peptidases and inhibitors
Enzymes > 3. Hydrolases > 3.4  Acting on peptide bonds (peptidases) > 3.4.13  Dipeptidases > 3.4.13.23  this ortholog
Peptidases and inhibitors > Metallo peptidases > Family M20

The ortholog described above: cysteinylglycine-S-conjugate dipeptidase
KEGG ortholog K23980
Symbol: tpdA
EC: 3.4.13.23

Cross-references:
COG: COG0624

References:
Emter R and Natsch A. The sequential action of a dipeptidase and a beta-lyase is required for the release of the human body odorant 3-methyl-3-sulfanylhexan-1-ol from a secreted Cys-Gly-(S) conjugate by Corynebacteria. J Biol Chem 283:20645-52 (2008) doi:10.1074/jbc.M800730200
